Text mining of the figure suggests these Homo sapiens genes: TREM2, SYK, LAT

Caption: TREM-2 ligand binding activates DAP12 and downstream Syk and ZAP-70 (Zeta-chain-associated protein kinase 70) which in turn activate PI3K (phosphatidylinositol-4,5-bisphosphate 3-kinase) pathway resulting in Ca2+ influx. Ca2+ activates NFAT (nuclear factor of activated T cells) by phosphorylation through calmodulin kinase. NFAT translocates to nucleus and triggers the expression of anti-inflammatory genes. PI3K inhibits TLR (toll-like receptor) signaling via Akt pathway which in turn inhibits inflammation.
Paper: Triggering Receptor Expressed on Myeloid Cells and 5′Adenosine Monophosphate-activated Protein kinase in the Inflammatory Response: A Potential Therapeutic Target. Finosh G Thankam, et al. Expert Rev Clin Immunol. ;12(11):1239-1249. PMC5158012, F4
Pathway figure: Triggering Receptor Expressed on Myeloid Cells and 5′Adenosine Monophosphate-activated Protein kinase in the Inflammatory Response: A Potential Therapeutic Target
